BAZ1B: pathway-derived functional interactions
Reactome functional interaction network. Organism: Homo sapiens.

BAZ1B acts on [catalysis] H2AX, H3-3A, H3-4, H3C1, H3C15, H4C1.
BAZ1B is acted on by [activation] GSK3B.
BAZ1B is acted on by [expression control] FOS, NFYB, PBX3, SP1.
BAZ1B is functionally linked, without direction, to [predicted, same complex] ARID1A, SMARCC2.
BAZ1B is functionally linked, without direction, to [same complex, shared input] DDX21, DEK, EP300, ERCC6, KAT2A, KAT2B, MYBBP1A, MYO1C, POLR1A, POLR1B, POLR1C, POLR1D, POLR1E, POLR1F, POLR1G, POLR1H, POLR2E, POLR2F, POLR2H, POLR2K, POLR2L, SF3B1, SMARCA5, TAF1A, TAF1B, TAF1C, TAF1D, TBP.
BAZ1B is functionally linked, without direction, to [same complex] BAF53A, CHAF1A, RXRA, SUPT16H, TOP2B.
BAZ1B is functionally linked, without direction, to [same reaction] MED1, SNW1.
BAZ1B is functionally linked, without direction, to [shared input] ACTB.